PTGS2 (Homo sapiens): relations recorded in Comparative Toxicogenomics Database (part 1 of 2)
Gene-to-gene relations here were derived automatically, often by joining two papers through a shared chemical. They need not mean that one gene acts on the other.

PTGS2 catalyses a step that follows the step catalysed by ACE [PMID 14738173, 18187276, 20850495, 21913898]; ADRB2 [PMID 17369603, 18187276, 20850495, 21913898]; ANXA1 [PMID 18187276, 20850495, 21777521, 21913898]; CAT [PMID 10899936, 18187276, 20850495, 21913898]; CES1 [PMID 8621535, 18840450, 21049984]; CES2 [PMID 8621535, 18840450, 21049984]; CYP1A1 [PMID 11159734, 19879933]; CYP1B1 [PMID 11159734, 19879933]; CYP3A4 [PMID 2509067, 11159734]; DUSP1 [PMID 18187276, 20850495, 21911040, 21913898]; EGF [PMID 17805209, 18187276, 20850495, 21913898]; FADS1 [PMID 8621535, 18840450]; FGF20 [PMID 12360478, 18187276, 20850495, 21913898]; GSTM2 [PMID 10905636, 18187276, 20850495, 21913898]; GSTM3 [PMID 10905636, 18187276, 20850495, 21913898]; HIF1A [PMID 18187276, 20042640, 20850495, 21913898]; HMOX1 [PMID 18187276, 19428335, 20850495, 21913898, 22155307]; HPGD [PMID 18187276, 19584167, 20850495, 21913898]; IL10 [PMID 7582491, 12548226, 18187276, 20850495, 21913898]; IL1A [PMID 8218930, 15167967, 18187276, 20850495, 21513769, 21913898]; IL1B [PMID 1515551, 7582491, 9266823, 11229466, 11854442, 12512699 and 27 more]; NOS2 [PMID 18187276, 20850495, 21147091, 21913898]; PDGFA [PMID 18187276, 19201774, 20850495, 21913898]; PLA2G5 [PMID 8621535, 9495842, 18840450]; PLD1 [PMID 17640750, 18187276, 20850495, 21913898].
PTGS2 catalyses a step that follows the step catalysed by PLD2 [PMID 17640750, 18187276, 20850495, 21913898]; PTGES [PMID 17369862, 18187276, 19428335, 20042640, 20850495, 21913898]; PTGES2 [PMID 18187276, 20850495, 21913898]; PTGS1 [PMID 1380156, 4514999, 4521806, 4776443, 7947975, 9139685 and 9 more]; SIRT1 [PMID 18187276, 20844277, 20850495, 21913898, 23257246]; SOD2 [PMID 14514642, 18187276, 20850495, 21913898]; TNF [PMID 1515551, 1993070, 9576062, 12743569, 15489888, 16492401 and 11 more]; TP53 [PMID 11159734, 29471073]; VEGFA [PMID 18187276, 20850495, 21681689, 21913898].
PTGS2 catalyses a step that precedes the step catalysed by ABCC4 [PMID 7575673, 8621535, 8662662, 9266823, 9705326, 10231640 and 55 more]; AGT [PMID 17666345, 21300668]; APP [PMID 7575673, 8621535, 8662662, 9266823, 9705326, 10231640 and 54 more]; CGA [PMID 7575673, 8621535, 8662662, 9266823, 9705326, 10231640 and 55 more]; CYP4A11 [PMID 7575673, 8621535, 8662662, 9266823, 9705326, 10231640 and 54 more]; EGFR [PMID 7575673, 8621535, 8662662, 9266823, 9705326, 10231640 and 54 more]; F2 [PMID 7575673, 8621535, 8662662, 9266823, 9705326, 10231640 and 54 more]; IFNG [PMID 21300668, 28242320, 34352350]; IL1B [PMID 7575673, 8621535, 8662662, 9266823, 9705326, 10231640 and 60 more]; IL4 [PMID 7575673, 8621535, 8662662, 9266823, 9705326, 10231640 and 56 more]; INS [PMID 20960276, 21300668, 26364587]; NOS3 [PMID 20562903, 21300668]; PLA2G4A [PMID 7575673, 8621535, 8662662, 9266823, 9705326, 10231640 and 54 more]; SLC22A7 [PMID 15901346, 18776171, 20844277]; TNF [PMID 7575673, 8621535, 8662662, 9266823, 9705326, 10231640 and 59 more].
PTGS2 changes the state of APEX1 [PMID 15735682]; ATF1 [PMID 7575673, 8621535, 8662662, 9266823, 9705326, 10231640 and 54 more]; ATF3 [PMID 7575673, 8621535, 8662662, 9266823, 9705326, 10231640 and 54 more]; ATP5PF [PMID 15949477, 18840450]; BAX [PMID 7575673, 8621535, 8662662, 9266823, 9705326, 10231640 and 53 more]; BID [PMID 12414664, 15126337, 17425601, 18840450, 21300668]; CASP3 [PMID 7575673, 8621535, 8662662, 9266823, 9705326, 10222263 and 58 more]; CASP7 [PMID 10222263, 21300668]; CASP9 [PMID 7575673, 8621535, 8662662, 9266823, 9705326, 10231640 and 54 more]; CCL11 [PMID 15531761, 18840450]; CCL2 [PMID 7575673, 8621535, 8662662, 9266823, 9705326, 10231640 and 54 more]; CCL3 [PMID 7575673, 8621535, 8662662, 9266823, 9705326, 10231640 and 54 more]; CCL4 [PMID 7575673, 8621535, 8662662, 9266823, 9705326, 10231640 and 54 more]; CCL5 [PMID 13678430, 21300668]; CREB1 [PMID 7575673, 8621535, 8662662, 9266823, 9705326, 10231640 and 54 more]; CREBBP [PMID 15735682]; CXCL1 [PMID 18832182]; CXCL10 [PMID 7575673, 8621535, 8662662, 9266823, 9705326, 10231640 and 56 more]; CXCL5 [PMID 18832182]; CXCL8 [PMID 7575673, 8621535, 8662662, 9266823, 9705326, 10231640 and 57 more]; CYCS [PMID 10222263, 10356289, 10358093, 21300668]; CYP19A1 [PMID 7575673, 8621535, 8662662, 9266823, 9705326, 10231640 and 56 more]; DDIT3 [PMID 7575673, 8621535, 8662662, 9266823, 9705326, 10231640 and 54 more]; DNM1L [PMID 18840450, 20307494]; EGFR [PMID 18346929, 21205633].
PTGS2 changes the state of EP300 [PMID 7575673, 8621535, 8662662, 9266823, 9705326, 10231640 and 54 more]; ESRRA [PMID 7575673, 8621535, 8662662, 9266823, 9705326, 10231640 and 54 more]; FOXO3 [PMID 23673518]; GUCY1A1 [PMID 21300668]; GUCY1B1 [PMID 21300668]; HIF1A [PMID 7575673, 8621535, 8662662, 9266823, 9705326, 10231640 and 55 more]; HPGD [PMID 7575673, 8621535, 8662662, 9266823, 9705326, 10231640 and 54 more]; HPRT1 [PMID 21300668, 22303861, 28454271]; IDO1 [PMID 16834326, 21300668]; IFNG [PMID 13678430, 21300668]; IL10 [PMID 13678430, 21300668]; IL12A [PMID 7575673, 8621535, 8662662, 9266823, 9705326, 10231640 and 54 more]; IL12B [PMID 7575673, 8621535, 8662662, 9266823, 9705326, 10231640 and 54 more]; IL13 [PMID 7575673, 8621535, 8662662, 9266823, 9705326, 10231640 and 54 more]; IL4 [PMID 7575673, 8621535, 8662662, 9266823, 9705326, 10231640 and 54 more]; IL5 [PMID 7575673, 8621535, 8662662, 9266823, 9705326, 10231640 and 56 more]; IL6 [PMID 7575673, 8621535, 8662662, 9266823, 9705326, 10231640 and 58 more]; ITGAV [PMID 15213856]; ITGB3 [PMID 15213856]; MAPK1 [PMID 21300668]; MAPK3 [PMID 21300668]; MMP9 [PMID 7575673, 8621535, 8662662, 9266823, 9705326, 10231640 and 55 more]; MT1A [PMID 10548558, 21300668]; NFKB1 [PMID 17425601, 18840450]; NOS3 [PMID 22982565].
PTGS2 changes the state of NR2F2 [PMID 7575673, 8621535, 8662662, 9266823, 9705326, 10231640 and 54 more]; NR3C1 [PMID 15531761, 18840450]; NR5A1 [PMID 7575673, 8621535, 8662662, 9266823, 9705326, 10231640 and 54 more]; PARK7 [PMID 19105592]; PARP1 [PMID 7575673, 8621535, 8662662, 9266823, 9705326, 10231640 and 57 more]; PPARG [PMID 15531761, 18840450]; PTGDR [PMID 7575673, 8621535, 8662662, 9266823, 9579725, 9705326 and 56 more]; PTGER1 [PMID 7575673, 8621535, 8662662, 9266823, 9705326, 10231640 and 54 more]; PTGER2 [PMID 7575673, 8621535, 8662662, 9266823, 9705326, 10231640 and 56 more]; PTGER3 [PMID 7575673, 8621535, 8662662, 9266823, 9705326, 10231640 and 55 more]; PTK2 [PMID 7575673, 8621535, 8662662, 9266823, 9388267, 9705326 and 70 more]; RELA [PMID 15531761, 17425601, 18840450]; SIRT1 [PMID 7575673, 8621535, 8662662, 9266823, 9705326, 10231640 and 54 more]; STAR [PMID 7575673, 8621535, 8662662, 9266823, 9705326, 10231640 and 54 more]; STAT3 [PMID 15735682]; STAT5B [PMID 21205633]; TBXA2R [PMID 8621535, 18158556]; TK1 [PMID 21300668, 22303861, 28454271]; TNF [PMID 7575673, 8621535, 8662662, 9266823, 9705326, 10231640 and 60 more]; TP53 [PMID 7575673, 8621535, 8662662, 9266823, 9705326, 10231640 and 54 more]; VEGFA [PMID 7575673, 8621535, 8662662, 9266823, 9705326, 10231640 and 55 more]; WT1 [PMID 7575673, 8621535, 8662662, 9266823, 9705326, 10231640 and 54 more].
PTGS2 controls consumption of 3-methyl-3H-imidazo[4,5-f]quinolin-2-amine [PMID 11159734]; 4,4'-methylene-bis-(2-chloroaniline) [PMID 11159734]; 4-chlorobiphenyl [PMID 19105592]; Benzo[a]pyrene-7,8-diol [PMID 11159734]; MeIQx [PMID 11159734]; PhIP [PMID 11159734]; arachidonic acid [PMID 8621535, 9266823, 10718109, 12538810, 18297109, 21857970 and 1 more]; benzidine [PMID 11159734]; biphenyl-4-amine [PMID 11159734]; icosanoid [PMID 21916491].
PTGS2 controls expression of ABCC1; ABCC2; C1QB; CDKN2C; DES [PMID 18089846]; GDF15 [PMID 18089846]; GSTP1 [PMID 18089846]; HIF1A [PMID 15735682]; NANOG [PMID 29396848]; POU5F1 [PMID 29396848]; SOX2 [PMID 29396848]; TNF; TNFRSF10B; VEGFA [PMID 12821125]; YWHAE [PMID 17409426].
PTGS2 controls production of 8-epi-prostaglandin F2alpha [PMID 8621535]; nitric oxide [PMID 21300668]; prostaglandin E2 [PMID 7575673, 8621535, 8662662, 9266823, 9705326, 10231640 and 53 more]; prostaglandin F2alpha [PMID 18776171, 20844277]; quinone [PMID 19105592]; thromboxane A2 [PMID 14726416]; thromboxane B2 [PMID 8621535].
PTGS2 has its expression controlled by ACSL4 [PMID 32593899]; ADRB1 [PMID 17003101]; ADRB2 [PMID 17003101, 17369603]; AGT; AHR [PMID 9514655, 19147701, 21104991, 22262711, 30790002]; AKT1 [PMID 15980035]; ALOX15 [PMID 20649594]; APP [PMID 22610977]; ATF2 [PMID 30090515]; ATG5 [PMID 24145604]; BAG1 [PMID 20858459]; BECN1 [PMID 24145604]; BRAF; CAT [PMID 18588940, 21486220, 21997482, 26220687]; CBR1 [PMID 25818598]; CREB1 [PMID 18648741]; CXCL8; CYBA [PMID 22288910]; CYBB [PMID 24967690]; DNMT3A [PMID 20426865]; DUSP1 [PMID 21911040]; E2F1 [PMID 24639330]; EDN1; EGF; EGFR [PMID 17093206, 31773452].
PTGS2 has its expression controlled by ELAVL1 [PMID 21391979]; ERBB2 [PMID 31773452, 32890875]; ESR1 [PMID 19347870]; ESR2 [PMID 19059307, 19347870]; EZR [PMID 27137931]; F2; FOXL2 [PMID 19797124]; GJB1 [PMID 18264126]; GPR4 [PMID 32370492]; GSN [PMID 19797124]; HDAC1 [PMID 17395887]; HIF1A [PMID 18832182, 20042640]; HMGB1; HMOX1 [PMID 21954917]; HRAS [PMID 20043093]; HRH1 [PMID 20040740]; IFNG [PMID 15222974, 15779068, 17084486, 19549798, 23164921, 23362215 and 2 more]; IGF1 [PMID 30726812]; IL1A [PMID 14742690]; IL1B [PMID 11527419, 12743569, 14762100, 15225597, 17605605, 22549761 and 1 more]; IL33; IL6; JUN [PMID 10816557, 11356833, 22288910]; LAT [PMID 12493747]; LCK [PMID 12493747].
PTGS2 has its expression controlled by LCN2 [PMID 24570342]; LY96 [PMID 28063877]; MAP2K1 [PMID 22288910]; MAPK1 [PMID 12796504, 17767925, 28495310]; MAPK14 [PMID 9582321, 19549798]; MAPK3 [PMID 12796504, 17767925]; MET; MFN2 [PMID 32593899]; MPO; NCF1 [PMID 24967690]; NCOA4 [PMID 36843388]; NFATC2 [PMID 10816557, 11356833, 12493747]; NFATC4 [PMID 16809336, 21486220]; NFKBIA [PMID 24085292]; NOG [PMID 27188386]; NRAS [PMID 18444174]; PLD1 [PMID 15210717, 17640750]; PLD2 [PMID 15210717, 17640750]; PPARA [PMID 18648741]; PPARG [PMID 11840453]; PPARGC1A [PMID 37497868]; PRODH; PSEN2; PTEN [PMID 15980035]; PTPN2 [PMID 12493747].
PTGS2 has its expression controlled by PTPN6 [PMID 12493747]; RB1 [PMID 24639330]; RELA [PMID 21533553]; RIGI [PMID 27183587]; S100B; S1PR2 [PMID 18612546, 26518876]; S1PR3 [PMID 18612546]; SIRT1 [PMID 23199342, 23257246, 24145604]; SRC [PMID 17093206]; STAT3 [PMID 15735721, 16081048, 18065416, 20145033, 24743777, 28444938 and 1 more]; SUMO1 [PMID 29242151]; TGFA; TGFB1 [PMID 30165855]; TLR2; TLR4 [PMID 11123339, 24967690, 34481870]; TNF [PMID 12743569, 16531283, 18560533, 19549798, 23396138]; TNFSF10 [PMID 18226269]; TNFSF11; TP53 [PMID 16527254, 27634759]; VEGFA; VEGFC; ZAP70 [PMID 12493747].
PTGS2 has its state changed by ABCB1 [PMID 15112361, 21857970, 27279714]; ABCC2 [PMID 17395887, 29681089]; ACE [PMID 12164941, 14738173]; ADIPOQ [PMID 17872375, 19081562]; ADRB2 [PMID 12164941, 17369603]; AGTR1 [PMID 17395887, 26599707]; AHCY [PMID 18487201, 25888188]; AKR1C3 [PMID 17872375, 19010312, 20036328]; ANXA1 [PMID 12164941, 21777521]; APP [PMID 17395887, 33971107]; BICD1 [PMID 17395887, 31846791]; BMP15 [PMID 17872375, 22366471]; BMP2 [PMID 17872375, 23313114]; CAT [PMID 10899936, 12164941, 17395887, 30477822]; CDH13 [PMID 17395887, 30476760]; CES1 [PMID 9146894, 21049984]; CES2 [PMID 9146894, 21049984]; CGA [PMID 17872375, 19501113, 20378682, 22451503]; CGB3 [PMID 8263139, 17872375, 18191855, 19368227, 20130263, 22429990 and 2 more]; CGB5 [PMID 8263139, 17872375, 18191855, 19368227, 20130263, 22429990 and 2 more]; CGB8 [PMID 8263139, 17872375, 18191855, 19368227, 20130263, 22429990 and 2 more]; COMT [PMID 15288375, 17872375]; CYP19A1 [PMID 9435150, 16024248, 16030167, 16054388, 16569475, 17872375 and 4 more]; CYP1A1 [PMID 15276085, 15465334, 17395887, 17872375, 29627601, 29681089 and 1 more]; CYP1A2 [PMID 15276085, 15465334, 17395887, 29681089].
PTGS2 has its state changed by CYP1B1 [PMID 15276085, 15465334]; CYP2B6 [PMID 17395887, 29681089]; CYP2C19 [PMID 9714305, 17395887, 17872375, 29681089]; CYP2D6 [PMID 17395887, 29681089]; DDC [PMID 11445284, 25888188]; DUSP1 [PMID 12164941, 21911040]; EGF [PMID 12164941, 17805209]; ESR1 [PMID 16061840, 17872375]; ESRRA [PMID 17872375, 20351196]; FADS1 [PMID 9146894]; FGF20 [PMID 12164941, 12360478]; FGF8 [PMID 17872375]; FGF9 [PMID 17872375, 22798350]; FSHB [PMID 8263139, 17028438, 17872375, 18535249, 19081562, 19501113 and 12 more]; GDF9 [PMID 17872375, 22366471]; GEMIN4 [PMID 17395887]; GH1 [PMID 17311540, 17324600, 25888188]; GRB14 [PMID 17395887, 27281273]; GSTM2 [PMID 10905636, 12164941]; GSTM3 [PMID 10905636, 12164941]; GSTP1 [PMID 17395887, 22228263, 24117884, 30477822]; HIF1A [PMID 12164941, 20042640]; HMOX1 [PMID 12164941, 19428335, 22155307]; HPGD [PMID 12164941, 19584167]; HSD17B1 [PMID 16054388, 17872375, 18855374].
PTGS2 has its state changed by HSD17B12 [PMID 16166196, 17280614, 17641292, 17872375]; HSD17B2 [PMID 16054388, 17872375]; HSD17B4 [PMID 16054388, 17872375]; HSD17B7 [PMID 16054388, 17872375]; IGF1 [PMID 17656051, 17872375, 19081562, 21239528, 21315524, 22798350 and 2 more]; IGF2 [PMID 17872375, 24055520]; IL10 [PMID 7582491, 12164941, 12548226]; IL1A [PMID 8218930, 12164941, 15167967, 21513769]; IL1B [PMID 1515551, 7582491, 9266823, 11229466, 11854442, 12164941 and 25 more]; IL1F10 [PMID 17395887, 31846791]; IL1RN [PMID 17395887, 31846791]; IL6 [PMID 17395887, 25133672, 26911440]; KCNQ1 [PMID 17395887, 27281273]; LHB [PMID 8263139, 17872375, 19394185, 23433069]; MIR149 [PMID 17395887, 34331613]; MTHFR [PMID 7647779, 19646848, 25888188]; NAMPT [PMID 17872375, 23315983]; NAT2 [PMID 17395887, 29681089]; NOS2 [PMID 12164941, 21147091]; PDGFA [PMID 12164941, 19201774]; PLA2G5 [PMID 9146894, 9495842]; PLD1 [PMID 12164941, 17640750]; PLD2 [PMID 12164941, 17640750]; PRKAA2 [PMID 17395887, 29753072]; PRL [PMID 2943108, 12650681, 17872375].
PTGS2 has its state changed by PSEN1 [PMID 17395887, 33971107]; PTGES [PMID 12164941, 17369862, 19428335, 20042640]; PTGES2 [PMID 12164941]; PTGS1 [PMID 10231640, 10718109, 12164941, 14508638, 16894348, 17084486 and 1 more]; PTPRD [PMID 17395887, 27281273]; SIRT1 [PMID 12164941, 20844277, 23257246]; SLC22A1 [PMID 21857970, 24947867, 27279714]; SLC22A6 [PMID 9146894, 12388633]; SLC22A9 [PMID 9146894, 12388633]; SLCO1A2 [PMID 21857970, 24947867, 27279714]; SLCO1B1 [PMID 17395887, 21857970, 24947867, 27279714, 29681089]; SLCO1B3 [PMID 17395887, 21857970, 24947867, 27279714, 29681089]; SLCO2A1 [PMID 21857970, 24947867, 27279714]; SLCO2B1 [PMID 21857970, 24947867, 27279714]; SLCO5A1 [PMID 21857970, 24947867, 27279714]; SOD2 [PMID 12164941, 14514642, 17395887, 30477822]; SULT1E1 [PMID 17872375]; TAB2 [PMID 17395887]; TGFB1 [PMID 17872375, 18635743]; TNF [PMID 1515551, 1993070, 9576062, 12164941, 12743569, 15489888 and 11 more]; TRPV1 [PMID 17395887, 26599707]; UBE2E2 [PMID 17395887, 27281273]; VEGFA [PMID 12164941, 21681689]; VPS26A [PMID 17395887, 27281273]; XPC [PMID 17395887, 26655675].
PTGS2 is affected by (+)-catechin [PMID 10920275, 17103373, 19557821, 35883890]; (-)-citrinin [PMID 29673704]; (-)-epigallocatechin 3-gallate [PMID 15210717, 16084531, 19557821]; (1->3)-beta-D-glucan [PMID 11099482, 12628480, 12721113, 12946449, 15131310, 15944324 and 2 more]; (1S)-bornane-2,3-dione [PMID 26658076]; (24S)-24-hydroxycholesterol [PMID 24802026]; (R)-amygdalin [PMID 33149750]; (R,R,R)-alpha-tocopherol [PMID 15225597]; 1'-acetoxychavicol acetate [PMID 15905586]; 1,1,1-Trichloro-2-(o-chlorophenyl)-2-(p-chlorophenyl)ethane [PMID 18840457, 20678559]; 1,2-dioctanoyl-sn-glycero-3-phosphate [PMID 11854442]; 1,2-naphthoquinone [PMID 21997482]; 1,4-phenylenediamine [PMID 18571826, 19371601, 20713136]; 1-(5-Isoquinolinesulfonyl)-2-Methylpiperazine [PMID 18938131, 19063610]; 1-O-palmitoyl-2-O-(5-oxovaleryl)-sn-glycero-3-phosphocholine [PMID 16386258]; 1-Phenyl-6,7-dihydroxy-isochroman [PMID 21269535]; 1-bromopropane [PMID 22353212]; 1-chloro-2,4-dinitrobenzene [PMID 19371601, 20146380]; 1-fluoro-2,4-dinitrobenzene [PMID 21362464]; 1-naphthyl isothiocyanate [PMID 27344345]; 1-phenyl-1-cyclopentanecarboxylic acid 2-[2-(diethylamino)ethoxy]ethyl ester [PMID 32816093]; 11-deoxyprostaglandin E1 [PMID 11095985]; 15-deoxy-delta(12,14)-prostaglandin J2 [PMID 11457450, 12604364, 15254749]; 16,16-dimethylprostaglandin E2 [PMID 9099957]; 17alpha-ethynylestradiol [PMID 18936297, 20170705, 26865667].
PTGS2 is affected by 17beta-estradiol [PMID 14699072, 14758024, 15615701, 15829624, 15849065, 17404688 and 16 more]; 17beta-hydroxy-5alpha-androstan-3-one [PMID 15466214, 16317058]; 2',4'-dihydroxyacetophenone [PMID 10920275]; 2,2',4,4'-Tetrabromodiphenyl ether [PMID 23146750, 25305463, 26026498]; 2,2',4,4'-tetrachlorobiphenyl [PMID 15673847]; 2,2-(2-Chlorophenyl-4'-chlorophenyl)-1,1-dichloroethene [PMID 23132776]; 2,3,7,8-tetrachlorodibenzodioxine [PMID 8660662, 9068062, 9514655, 10607728, 11133817, 12377990 and 34 more]; 2-(2-amino-3-methoxyphenyl)chromen-4-one [PMID 11527419, 14581482, 15056798, 16330497, 16527254, 16894348 and 15 more]; 2-Hydroxy-4-trifluoromethyl benzoic acid [PMID 10101034]; 2-Hydroxy-6-(8,11,14-pentadecatrienyl)benzoic acid [PMID 18349320]; 2-acetyloxy-4-(trifluoromethyl)benzoic acid [PMID 10101034]; 2-hydroxy-17beta-estradiol [PMID 18480072]; 2-methoxy-17beta-estradiol [PMID 28624453]; 2-palmitoylglycerol [PMID 37199045]; 22-Hydroxycholesterol [PMID 19426978]; 27-Hydroxycholesterol [PMID 24802026]; 3',5'-di-O-methyltricetin [PMID 16552572]; 3,3',4,4',5-pentachlorobiphenyl [PMID 21513769, 21703328, 22262711, 23196670, 35618242]; 3,3',5,5'-tetrabromobisphenol A [PMID 20077215, 25172293, 25461914]; 3,3',5-triiodo-L-thyronine [PMID 32816093]; 3,3'-diindolylmethane [PMID 19056653, 22290291]; 3,4-dichloroaniline [PMID 24172598]; 3-hydroxyphenylacetic acid [PMID 16177193]; 3-isobutyl-1-methyl-7H-xanthine [PMID 11095985]; 3-methyladenine [PMID 24145604].
PTGS2 is affected by 3-methylcholanthrene [PMID 20713471, 28601433]; 3-phenylpropionic acid [PMID 16177193]; 4-(N-nitrosomethylamino)-1-(3-pyridyl)butan-1-one [PMID 15762874, 18805435]; 4-ethoxyaniline [PMID 14592552]; 4-hydroxy-17beta-estradiol [PMID 18480072]; 4-hydroxyphenyl retinamide [PMID 15958647, 16230421]; 4-nitroquinoline N-oxide [PMID 20043093]; 4-phenylbutyric acid [PMID 17709599, 36700298]; 5-(N,N-hexamethylene)amiloride [PMID 19302589]; 5-aza-2'-deoxycytidine [PMID 17145863, 24639330]; 5-chloro-7-iodoquinolin-8-ol; 5-fluorouracil [PMID 15205334, 15846114, 15896711, 16322294, 16340194, 16793607 and 6 more]; 6-chloro-2,3,4,9-tetrahydro-1H-carbazole-1-carboxamide [PMID 24145604]; 6alpha-methylprednisolone [PMID 19192274]; 7,8-diacetoxy-4-methylcoumarin [PMID 19061872]; 7alpha-hydroxycholesterol [PMID 24802026]; 8-Br-cAMP [PMID 11112151]; 9,10-anthraquinone [PMID 26915975]; 9-(tetrahydrofuryl)adenine [PMID 28958600]; 9-Methoxycamptothecin [PMID 23369935]; 9-cis-retinoic acid [PMID 15982314]; AACOCF3 [PMID 18938131, 19063610, 19162293]; AH23848 [PMID 20678559]; ATP [PMID 24149798]; Ammothamnine [PMID 34459104].
PTGS2 is affected by Archazolid B [PMID 25218289]; Arsenic [PMID 18039032, 25304211, 29396848, 31739468, 35490796]; Arsenic Trioxide [PMID 15547942, 17530438, 18588940, 19236750, 21078540, 21540248 and 17 more]; BAY11-7085 [PMID 17082565, 18480072, 21807015, 24609059]; Benzo[k]fluoranthene [PMID 25956473]; Benzoyl peroxide [PMID 15264312]; Benzoylpaeoniflorin [PMID 33149750]; Bisphenol A diglycidyl ether [PMID 20032081]; Bisphenol A glycidylmethacrylate [PMID 15264312]; CCCP [PMID 14514642]; CH-223191 [PMID 21513769, 23625689, 34424684]; Ca ++ [PMID 12493747]; Calcimycin [PMID 10837497, 15705740, 19416633]; Chitosamine [PMID 12681956, 17605605, 19656660, 22089456]; Copper [PMID 22078195, 30911355]; DDD [PMID 23132776]; DDE [PMID 19545618, 22901987, 23132776]; DDT [PMID 20865247]; Dasatinib [PMID 21106725, 21633166, 32512068]; Delta(9)-tetrahydrocannabinol [PMID 11527419, 16039398, 16330497, 26499171, 26504004, 29230395 and 1 more]; Diallyl sulfide [PMID 15523159, 21695758]; Dithiothreitol [PMID 20584749]; Docetaxel [PMID 15623590, 22902858]; DuP 697 [PMID 12163478, 14510637, 21807015, 25451575]; Dulaglutide [PMID 32004530].
PTGS2 is affected by Eicosapentaenoic Acid [PMID 12573452, 15684433, 17092368]; Evodiamine [PMID 15710601]; FREE Fe [PMID 31739468]; Flupenthixol [PMID 8897462]; Fluridone [PMID 24211328]; Fulvic acid [PMID 25888188]; GW 1929 [PMID 20032081]; GW 501516 [PMID 32238697]; GW 9662 [PMID 16417216, 20032081, 21333731]; Gastrodin [PMID 26634892]; Glucosamine [PMID 12681956, 17605605, 19656660, 22089456]; Glucose [PMID 12888618, 14514642, 15213311, 16949779, 17178593, 19225232 and 8 more]; Goe 6976 [PMID 15210717, 19804834]; Gold [PMID 28433809]; Honokiol [PMID 20649594, 21147091]; ICI 118551 [PMID 17003101, 17369603, 20424515]; Iron [PMID 31739468]; JTE-013 [PMID 18612546, 26518876]; JWH-133 [PMID 30943136]; L-ascorbic acid [PMID 17218764, 29992683, 32525552]; L-proline betaine [PMID 32417162]; LY294002 [PMID 15980035, 17084486, 17093206, 19084589, 19616084, 20600219 and 6 more]; Lactic Acid [PMID 30851411]; Lasiocarpine [PMID 30465738]; Lucidone [PMID 23712098].